Pathway figure: A) The normal n-6 and n-3 fatty acid metabolic pathway
Paper: Menhaden oil, but not safflower or soybean oil, aids in restoring the polyunsaturated fatty acid profile in the novel delta-6-desaturase null mouse. Jessica Monteiro, et al. Lipids Health Dis. 2012;11:60-60. PMC3475039, F1

Caption: A) The normal n-6 and n-3 fatty acid metabolic pathway. B) In the absence of Δ6 desaturase, Δ5 desaturase and elongases metabolize LA and ALA to produce 3 novel fatty acids: 20:3(Δ7, 11, 14); 20:4(Δ7, 11, 14, 17), and 22:4(Δ9, 13, 16, 19).
